Source: MetaCyc pathway diagram

Processes:
1. ATP + NAD+ => ADP + NADP+ + H+
   catalysed by: NAD kinase (inhibited by trifluoperazine, EDTA); YPL188W; NAD kinase; YEL041W (needs or is activated by Mn2+, Mg2+, Ca2+, Co2+) (inhibited by Fe2+, Cu2+, Na+, Li+, Zn2+, mercuric chloride); YJR049C (needs or is activated by Mn2+, Mg2+, Zn2+) (inhibited by mercuric chloride, p-chloromercuribenzoate, NADPH); NadK (needs or is activated by Mg2+) (inhibited by NADPH, NADH); NADH kinase / NAD kinase
2. NADP+ + H+ [outer membrane-bounded periplasmic space] + NADH => H+ + NADPH + NAD+
   catalysed by: NAD(P) transhydrogenase
3. NADP+ + H2O => NAD+ + phosphate
   catalysed by: NADP phosphatase; Hel (needs or is activated by Cu2+) (inhibited by vanadate, EDTA, molybdate); PhoA

The pathway described above is: NAD phosphorylation and dephosphorylation

Identifier: NADPHOS-DEPHOS-PWY
